C-X-C motif chemokine 10
KEGG ortholog K12671
Symbol: CXCL10, IP10

Pathways:
- Cytokine-cytokine receptor interaction (map04060)
- Viral protein interaction with cytokine and cytokine receptor (map04061)
- Chemokine signaling pathway (map04062)
- Toll-like receptor signaling pathway (map04620)
- RIG-I-like receptor signaling pathway (map04622)
- Cytosolic DNA-sensing pathway (map04623)
- IL-17 signaling pathway (map04657)
- TNF signaling pathway (map04668)
- Hepatitis C (map05160)
- Influenza A (map05164)
- Epstein-Barr virus infection (map05169)
- Coronavirus disease - COVID-19 (map05171)

Functional classification:
- KEGG Orthology (KO) > Brite Hierarchies > Protein families: signaling and cellular processes > Cytokines and neuropeptides
- KEGG Orthology (KO) > Brite Hierarchies > Protein families: signaling and cellular processes > Glycosaminoglycan binding proteins
- Cytokines and neuropeptides > Cytokines > Chemokines
- Glycosaminoglycan binding proteins > Heparan sulfate / Heparin > Chemokines

Genes in model organisms:
- Homo sapiens (human): CXCL10
- Mus musculus (house mouse): Cxcl10
- Rattus norvegicus (rat): Cxcl10

References:
- Luster AD et al. Gamma-interferon transcriptionally regulates an early-response gene containing homology to platelet proteins. Nature 315:672-6 (1985) PMID:3925348
